Organism: Bordetella avium (strain 197N)

Sub-pathway: N-acetyl-alpha-D-glucosamine 1-phosphate from alpha-D-glucosamine 6-phosphate (route II)
Step 2 of 2: Bifunctional protein GlmU, gene glmU (BAV3275), UniProt Q2KTX5, EC 2.7.7.23, 2.3.1.157
  alpha-D-glucosamine 1-phosphate + acetyl-CoA = N-acetyl-alpha-D-glucosamine 1-phosphate + CoA + H(+) [RHEA:13725]
  N-acetyl-alpha-D-glucosamine 1-phosphate + UTP + H(+) = UDP-N-acetyl-alpha-D-glucosamine + diphosphate [RHEA:13509]
  Cofactors: Mg(2+)
  Location: Cytoplasm
  Evidence for the pathway: by sequence model

Sub-pathway: UDP-N-acetyl-alpha-D-glucosamine from N-acetyl-alpha-D-glucosamine 1-phosphate
Step 1 of 1: Bifunctional protein GlmU, gene glmU (BAV3275), UniProt Q2KTX5, EC 2.7.7.23, 2.3.1.157
  alpha-D-glucosamine 1-phosphate + acetyl-CoA = N-acetyl-alpha-D-glucosamine 1-phosphate + CoA + H(+) [RHEA:13725]
  N-acetyl-alpha-D-glucosamine 1-phosphate + UTP + H(+) = UDP-N-acetyl-alpha-D-glucosamine + diphosphate [RHEA:13509]
  Cofactors: Mg(2+)
  Location: Cytoplasm
  Evidence for the pathway: by sequence model

Pathway: UDP-N-acetyl-alpha-D-glucosamine biosynthesis (nucleotide-sugar biosynthesis) in Bordetella avium (strain 197N).
